Organism: Pseudomonas aeruginosa PAO1
Location: Cytoplasmic
General function: regulation of transcription, DNA-templated
Specific function: sequence-specific DNA binding transcription factor activity, DNA binding

## Gene Ontology
Function: sequence-specific DNA binding transcription factor activity; DNA binding
Process: regulation of transcription, DNA-templated

Protein: probable transcriptional regulator (PA1484)